# mitogen-activated protein kinase kinase
KEGG ortholog K08294
Symbol: MKK1_2
EC: 2.7.12.2

[Pathways]
MAPK signaling pathway - yeast (map04011)
Mitophagy - yeast (map04139)

[Functional classification]
KEGG Orthology (KO) > Brite Hierarchies > Protein families: metabolism > Protein kinases
Enzymes > 2. Transferases > 2.7  Transferring phosphorus-containing groups > 2.7.12  Dual-specificity kinases (those acting on Ser/Thr and Tyr residues) > 2.7.12.2  mitogen-activated protein kinase kinase
Protein kinases > Serine/threonine kinases: STE group > STE7 family

[Genes in model organisms]
Saccharomyces cerevisiae (budding yeast): MKK1, MKK2
Schizosaccharomyces pombe (fission yeast): pek1

[Cross-references]
COG: COG0515
GO: 0004708

[References]
Irie K et al. MKK1 and MKK2, which encode Saccharomyces cerevisiae mitogen-activated protein kinase-kinase homologs, function in the pathway mediated by protein kinase C. Mol Cell Biol 13:3076-83 (1993) PMID:8386320
Jimenez-Sanchez M et al. Retrophosphorylation of Mkk1 and Mkk2 MAPKKs by the Slt2 MAPK in the yeast cell integrity pathway. J Biol Chem 282:31174-85 (2007) doi:10.1074/jbc.M706270200
